CHRD: innate immunity interactions
Curated in InnateDB. Organism: Homo sapiens.

- CHRD physically associates with SMAD3 (physical association). coimmunoprecipitation, epithelial cell, embryonic kidney cell line, PMID 21988832